EC 2.5.1.47: cysteine synthase (BRENDA) (part 6 of 14)
Reaction: O-acetyl-L-serine + hydrogen sulfide = L-cysteine + acetate

Ki:
- 0.004 mM for DYVI (pH 7.8, 22°C); Leishmania major [Fyfe 2012]
- 0.011 mM for S2- (pH 7.5, 25 C, free enzyme); Escherichia coli [Mino 2000]
- 0.0249 mM for MNWNI (100 mM HEPES, pH 7.0, 1 microM enzyme, 20°C, steady state fluorescence titration); Haemophilus influenzae [Salsi 2010b]
- 0.025 mM for Sulfide (pH 8); Salmonella enterica subsp. enterica serovar Typhimurium [Tai 2001]
- 0.0258 mM for MNYDI (100 mM HEPES, pH 7.0, 1 microM enzyme, 20°C, steady state fluorescence titration); Haemophilus influenzae [Salsi 2010b]
- 0.0387 mM for MNENI (100 mM HEPES, pH 7.0, 1 microM enzyme, 20°C, steady state fluorescence titration); Haemophilus influenzae [Salsi 2010b]
- 0.044 mM for MNLNI (wild type serine acetyltransferase motif, 100 mM HEPES, pH 7.0, 1 microM enzyme, 20°C, steady state fluorescence titration); Haemophilus influenzae [Salsi 2010b]
- 0.0608 mM for MNYSI (100 mM HEPES, pH 7.0, 1 microM enzyme, 20°C, steady state fluorescence titration); Haemophilus influenzae [Salsi 2010b]
- 0.11 mM for S2- (pH 7.5, 25 C, enzyme bound to serine acetyltransferase); Escherichia coli [Mino 2000]
- 0.191 mM for MNYFI (100 mM HEPES, pH 8.0, 1 microM enzyme, 20°C, steady state fluorescence titration); Haemophilus influenzae [Salsi 2010b]
- 0.57 mM for MNLGI (100 mM HEPES, pH 7.0, 1 microM enzyme, 20°C, steady state fluorescence titration); Haemophilus influenzae [Salsi 2010b]
- 0.63 mM for 5,5'-dithiobis(2-nitrobenzoic) acid (pH 6.8, 37 C); Triticum aestivum [Ascano 1977]
- 0.8 mM for chloroalanine (pH 9.8, 26 C, cysteine synthase B); Spinacia oleracea [Warrilow 2000]
- 1 mM for acetyl-CoA; Salmonella enterica subsp. enterica serovar Typhimurium [Cook 1978]
- 1.03 mM for MNDGI (100 mM HEPES, pH 7.0, 1 microM enzyme, 20°C, steady state fluorescence titration); Haemophilus influenzae [Salsi 2010b]
- 1.135 mM for chloroalanine (pH 9.8, 26 C, cysteine synthase A); Spinacia oleracea [Warrilow 2000]
- 1.32 mM for L-homoserine (pH 6.8, 37 C); Triticum aestivum [Ascano 1977]
- 1.43 mM for N-ethylmaleimide (pH 6.8, 37 C); Triticum aestivum [Ascano 1977]
- 1.75 mM for methionine (pH 6.8, 37 C); Triticum aestivum [Ascano 1977]
- 13.3 mM for MNKVI (100 mM HEPES, pH 7.0, 1 microM enzyme, 20°C, steady state fluorescence titration); Haemophilus influenzae [Salsi 2010b]
- 15.2 mM for MNKGI (100 mM HEPES, pH 7.0, 1 microM enzyme, 20°C, steady state fluorescence titration); Haemophilus influenzae [Salsi 2010b]
- 160 mM for acetate (pH 7.5, 25 C, free enzyme); Escherichia coli [Mino 2000]
- 18 mM for O-acetyl-L-Ser (pH 7.5, 25 C, enzyme bound to serine acetyltransferase); Escherichia coli [Mino 2000]
- 19.56 mM for O-acetylserine (pH 8.0, 26 C, cysteine synthase B); Spinacia oleracea [Warrilow 2000]
- 2.074 mM for L-cysteine (pH 8.0, 26 C, cysteine synthase A); Spinacia oleracea [Warrilow 2000]
- 2.113 mM for cysteine (pH 8.0, 26 C, cysteine synthase B); Spinacia oleracea [Warrilow 2000]
- 2.27 mM for L-cysteine (pH 6.8, 37 C); Triticum aestivum [Ascano 1977]
- 2.27 mM for MNEGI (100 mM HEPES, pH 7.0, 1 microM enzyme, 20°C, steady state fluorescence titration); Haemophilus influenzae [Salsi 2010b]
- 2.3 mM for NaN3 (pH 7.4, 25 C); Hordeum vulgare [Rosichan 1983]
- 2.86 mM for p-chloromercuribenzoate (pH 6.8, 37 C); Triticum aestivum [Ascano 1977]
- 23 mM for SO42- (pH 6.5, 25 C); Salmonella enterica subsp. enterica serovar Typhimurium [Tai 2001]
- 3.33 mM for MNVPI (100 mM HEPES, pH 7.0, 1 microM enzyme, 20°C, steady state fluorescence titration); Haemophilus influenzae [Salsi 2010b]
- 3.42 mM for MNETI (100 mM HEPES, pH 7.0, 1 microM enzyme, 20°C, steady state fluorescence titration); Haemophilus influenzae [Salsi 2010b]
- 32.25 mM for O-acetylserine (pH 8.0, 26 C, cysteine synthase A); Spinacia oleracea [Warrilow 2000]
- 340 mM for acetate (pH 7.5, 25 C, enzyme bound to serine acetyltransferase); Escherichia coli [Mino 2000]
- 38 mM for Cl (pH 6.5, 25 C); Salmonella enterica subsp. enterica serovar Typhimurium [Tai 2001]
- 48 mM for cysteine (pH 7.5, 25 C, enzyme bound to serine acetyltransferase); Escherichia coli [Mino 2000]
- 5.546 mM for chloroalanine (pH 8.0, 26 C, cysteine synthase B); Spinacia oleracea [Warrilow 2000]
- 6.5 mM for L-methionine (pH 7.5, 50 C); Chlamydomonas reinhardtii [Leon 1991]
- 7.1 mM for MNPHI (100 mM HEPES, pH 7.0, 1 microM enzyme, 20°C, steady state fluorescence titration); Haemophilus influenzae [Salsi 2010b]
- 7.1 mM for O-acetyl-L-Ser (pH 7.5, 25 C, free enzyme); Escherichia coli [Mino 2000]
- 70.92 mM for chloroalanine (pH 8.0, 26 C, cysteine synthase A); Spinacia oleracea [Warrilow 2000]
- 8.6 mM for cysteine (pH 7.5, 25 C, free enzyme); Escherichia coli [Mino 2000]

IC50:
- 0.00031 mM for kerriamycin B (pH 7.5, 37°C, recombinant enzyme); Entamoeba histolytica [Mori 2015]
- 0.00056 mM for kerriamycin C (pH 7.5, 37°C, recombinant enzyme); Entamoeba histolytica [Mori 2015]
- 0.00063 mM for kerriamycin B (pH 7.5, 37°C, recombinant enzyme); Entamoeba histolytica [Mori 2015]
- 0.00064 mM for aggreticin (pH 7.5, 37°C, recombinant enzyme); Entamoeba histolytica [Mori 2015]
- 0.00098 mM for aggreticin (pH 7.5, 37°C, recombinant enzyme); Entamoeba histolytica [Mori 2015]
- 0.0012 mM for kerriamycin C (pH 7.5, 37°C, recombinant enzyme); Entamoeba histolytica [Mori 2015]
- 0.0066 mM for 3-[[([1,1'-biphenyl]-3-yl)carbamoyl]amino]benzoic acid (pH not specified in the publication, temperature not specified in the publication); Mycobacterium tuberculosis [Brunner 2017]
- 0.0101 mM for 3-[[(3,4-dichlorophenyl)carbamoyl]amino]benzoic acid (pH not specified in the publication, temperature not specified in the publication); Mycobacterium tuberculosis [Brunner 2017]
- 0.0103 mM for 5-[[([1,1'-biphenyl]-3-yl)carbamoyl]amino]-2-hydroxybenzoic acid (pH not specified in the publication, temperature not specified in the publication); Mycobacterium tuberculosis [Brunner 2017]
- 0.0177 mM for 4-(2-methylphenyl)-8-nitro-2-thioxo-2,3,4,4a-tetrahydro-5H-pyrimido[5,4-e][1,3]thiazolo[3,2-a]pyrimidin-5-one (pH not specified in the publication, temperature not specified in the publication); Mycobacterium tuberculosis [Jean Kumar 2013]
- 0.0177 mM for 8-nitro-4-[2-(trifluoromethyl)phenyl]-4,4a-dihydro-2H-pyrimido[5,4-e][1,3]thiazolo[3,2-a]pyrimidine-2,5(3H)-dione (pH not specified in the publication, temperature not specified in the publication); Mycobacterium tuberculosis [Jean Kumar 2013]
- 0.021 mM for deacetylkinamycin C (pH 7.5, 37°C, recombinant enzyme); Entamoeba histolytica [Mori 2015]
- 0.022 mM for deacetylkinamycin C (pH 7.5, 37°C, recombinant enzyme); Entamoeba histolytica [Mori 2015]
- 0.0227 mM for 4-(4-methoxyphenyl)-8-nitro-2-thioxo-2,3,4,4a-tetrahydro-5H-pyrimido[5,4-e][1,3]thiazolo[3,2-a]pyrimidin-5-one (pH not specified in the publication, temperature not specified in the publication); Mycobacterium tuberculosis [Jean Kumar 2013]
- 0.0269 mM for 4-[[([1,1'-biphenyl]-3-yl)carbamoyl]amino]-2-hydroxybenzoic acid (pH not specified in the publication, temperature not specified in the publication); Mycobacterium tuberculosis [Brunner 2017]
- 0.0299 mM for 5-[[(3,4-dichlorophenyl)carbamoyl]amino]-2-hydroxybenzoic acid (pH not specified in the publication, temperature not specified in the publication); Mycobacterium tuberculosis [Brunner 2017]
- 0.0303 mM for 8-nitro-4-(2-nitrophenyl)-2-thioxo-2,3,4,4a-tetrahydro-5H-pyrimido[5,4-e][1,3]thiazolo[3,2-a]pyrimidin-5-one (pH not specified in the publication, temperature not specified in the publication); Mycobacterium tuberculosis [Jean Kumar 2013]
- 0.053 mM for deoxyfrenolicin (pH 7.5, 37°C, recombinant enzyme); Entamoeba histolytica [Mori 2015]
- 0.053 mM for nanaomycin A (pH 7.5, 37°C, recombinant enzyme); Entamoeba histolytica [Mori 2015]
- 0.057 mM for deoxyfrenolicin (pH 7.5, 37°C, recombinant enzyme); Entamoeba histolytica [Mori 2015]
- 0.065 mM for nanaomycin A (pH 7.5, 37°C, recombinant enzyme); Entamoeba histolytica [Mori 2015]
- 0.075 mM for naphthacemycin A (pH 7.5, 37°C, recombinant enzyme); Entamoeba histolytica [Mori 2015]
- 0.17 mM for tetracycline (pH 7.5, 37°C, recombinant enzyme); Entamoeba histolytica [Mori 2015]
- 0.19 mM for tetracycline (pH 7.5, 37°C, recombinant enzyme); Entamoeba histolytica [Mori 2015]
- 0.217 mM for pencolide (pH not specified in the publication, temperature not specified in the publication); Entamoeba histolytica [Mori 2018]
- 0.233 mM for pencolide (pH not specified in the publication, temperature not specified in the publication); Entamoeba histolytica [Mori 2018]
- 0.47 mM for patulin (pH 7.5, 37°C, recombinant enzyme); Entamoeba histolytica [Mori 2015]
- 0.49 mM for naphthacemycin A (above, pH 7.5, 37°C, recombinant enzyme); Entamoeba histolytica [Mori 2015]
- 0.49 mM for patulin (pH 7.5, 37°C, recombinant enzyme); Entamoeba histolytica [Mori 2015]
- for deoxyfrenolicin (IC50 value 24 microg/ml, pH not specified in the publication, temperature not specified in the publication); Entamoeba histolytica [Mori 2018]
- for deoxyfrenolicin (IC50 value 25 microg/ml, pH not specified in the publication, temperature not specified in the publication); Entamoeba histolytica [Mori 2018]

KM:
- HPLC method for product quantification; Arabidopsis thaliana [Wirtz 2004]
- Hill numbers; Salmonella enterica subsp. enterica serovar Typhimurium [Cook 1978]
- activity varies between sulfur sources; [Chlorella] fusca [Krauss 1987]
- cysteine-forming activity 245 times greater than beta-cyanoalanine-forming activity; Enterobacter sp. [Yanase 1982a]
- important role of the C-terminal residue Ile5 and the arylic moiety at P3 in dictating enzyme affinity, dissociation constant of MNYDI; Salmonella enterica subsp. enterica serovar Typhimurium, Haemophilus influenzae [Benoni 2016]
- no Michaelis-Menten-kinetics; Datura inoxia [Kuske 1994]
- not significantly altered by immobilization; Chlamydomonas reinhardtii [Leon 1992]
- positive kinetic cooperativity with respect to O-acetylserine in the presence of sulfide; Spinacia oleracea [Rolland 1996]
- steady-state kinetics and modeling; Leucaena leucocephala [Yafuso 2014]
- the B-isozyme has a an about 10fold lower Km for O-acetyl-L-serine than the A-isoenzyme; Salmonella enterica subsp. enterica serovar Typhimurium [Chattopadhyay 2007]
- various methods compared; Pisum sativum, Trifolium repens [Hock Ng 1978]
- 0.006 mM for H2S (pH 7.5, 25°C, free enzyme); Escherichia coli [Mino 2000]
- 0.013 mM for H2S (pH 7.5, 25°C, enzyme bound to serine acetyltransferase); Escherichia coli [Mino 2000]
- 0.018 mM for 5-thio-2-nitrobenzoate (mutant W50Y, pH 7.0, 20°C); Salmonella enterica subsp. enterica serovar Typhimurium [Campanini 2003]
- 0.02 mM for H2S; Capsicum annuum [Roemer 1992]
- 0.022 mM for H2S (pH 8.0, 30°C); Spinacia oleracea [Murakoshi 1985]
- 0.029 mM for H2S (37°C, pH 7.8, cosubstrate: O-phosphoserine); Trichomonas vaginalis [Westrop 2006]
- 0.031 mM for Sulfide (37°C, pH 9.0); Corynebacterium glutamicum [Wada 2004]
- 0.033 mM for H2S (pH 7.8, 35°C); Pisum sativum [Ikegami 1987]
- 0.033 mM for H2S (pH 8.0, 30°C, isoenzyme 1); Citrullus lanatus subsp. vulgaris [Ikegami 1988b]
- 0.037 mM for O-acetyl-L-serine (pH 6.8, 37°C); Triticum aestivum [Ascano 1977]
- 0.038 mM for H2S (pH 7.8, 35°C, isoenzyme 2); Pisum sativum [Ikegami 1987]
- 0.0384 mM for cysteine (pH 8.5, enzyme form PCS-2); Solanum tuberosum [Maruyama 2001]
- 0.043 mM for H2S (pH 8.0, 30°C); Brassica juncea [Ikegami 1988a]
- 0.045 mM for O-acetyl-L-serine (,isoenzyme 3); Xanthium pennsylvanicum [Maruyama 1998]
- 0.049 mM for 5-thio-2-nitrobenzoate (wild-type, pH 7.0, 20°C); Salmonella enterica subsp. enterica serovar Typhimurium [Campanini 2003]
- 0.05 mM for H2S (pH 7.8, 50°C); Thermus thermophilus [Mizuno 2002]
- 0.05 mM for O-acetyl-L-serine (isoenzymes 1 and 2); Xanthium pennsylvanicum [Maruyama 1998]
- 0.0512 mM for cysteine (pH 8.5, enzyme form PCS-1); Solanum tuberosum [Maruyama 2001]
- 0.0526 mM for cysteine (pH 7.5, 37°C, isoenzyme C); Arabidopsis sp. [Burandt 2002]
- 0.06 mM for hydrogen sulfide (pH 7.0, 40°C); Leucaena leucocephala [Harun-Ur-Rashid 2020]
- 0.061 mM for 5-thio-2-nitrobenzoate (mutant W161Y, pH 7.0, 20°C); Salmonella enterica subsp. enterica serovar Typhimurium [Campanini 2003]
- 0.062 mM for Sulfide; Glycine max [Zhang 2008b]
- 0.063 mM for O-acetyl-L-serine; Glycine max [Zhang 2008b]
- 0.07 mM for 5-thio-2-nitrobenzoate (K120Q mutant with 9fold decrease compared to wild type, 100 mM MES, pH 6.5, 0.5 mM O3-acetyl-L-serine, 25°C); Salmonella enterica subsp. enterica serovar Typhimurium [Tai 2008b]
- 0.07 mM for 5-thio-2-nitrobenzoate (mutant H52A, pH 6.5); Salmonella enterica subsp. enterica serovar Typhimurium [Tai 2008b]
- 0.073 mM for H2S (mutant Y97F, pH 8.0, 30°C); Streptomyces lavendulae [Uda 2015]
- 0.078 mM for hydrogen sulfide (pH 7.5, 23°C); Leucaena leucocephala [Harun-Ur-Rashid 2020]
- 0.084 mM for H2S (mutant Y97M, pH 8.0, 30°C); Streptomyces lavendulae [Uda 2015]
- 0.095 mM for H2S (mutant S121A, pH 8.0, 30°C); Streptomyces lavendulae [Uda 2015]
- 0.0986 mM for cysteine (isoenzyme A); Arabidopsis sp. [Burandt 2002]
- 0.1 mM for H2S (less than); Salmonella enterica subsp. enterica serovar Typhimurium [Kredich 1971]
- 0.105 mM for O-acetyl-L-serine; Glycine max [Zhang 2008b]
- 0.108 mM for cysteine (pH 8.0, 26°C, cysteine synthase A); Spinacia oleracea [Warrilow 2000]
- 0.11 mM for O-acetyl-L-serine (mutant H52A, pH 6.5); Salmonella enterica subsp. enterica serovar Typhimurium [Tai 2008a]
- 0.11 mM for O3-acetyl-L-serine (H152A mutant with 136fold decrease compared to wild type, 100 mM MES, pH 6.5, 50 microM 5-thio-2-nitrobenzoate (TNB), 25°C); Salmonella enterica subsp. enterica serovar Typhimurium [Tai 2008a]
- 0.11 mM for Sulfide; Glycine max [Zhang 2008b]
- 0.113 mM for cysteine (pH 7.5, 37°C, isoenzyme B); Arabidopsis sp. [Burandt 2002]
- 0.116 mM for O-acetyl-L-serine; Glycine max [Zhang 2008b]
- 0.12 mM for 5-thio-2-nitrobenzoate (pH 7.0, 50°C); Geobacillus stearothermophilus [Saavedra 2004]
- 0.12 mM for acetyl-CoA; Salmonella enterica subsp. enterica serovar Typhimurium, Escherichia coli [Kredich 1971]
- 0.12 mM for H2S (wild-type, pH 8.0, 30°C); Streptomyces lavendulae [Uda 2015]
- 0.12 mM for hydrogen sulfide (30°C, pH 8.0); Streptomyces lavendulae [Uda 2013]
- 0.133 mM for sodium thiosulfate; Escherichia coli [Zhao 2006]
- 0.14 mM for H2S (mutant V74T, pH 8.0, 30°C); Streptomyces lavendulae [Uda 2015]
- 0.148 mM for O-acetyl-L-Ser (pH 7.5, 23°C); Leucaena leucocephala [Harun-Ur-Rashid 2020]
- 0.159 mM for O-acetyl-L-Ser (pH 6.5, 50°C); Mimosa pudica [Harun-Ur-Rashid 2018]
- 0.16 mM for H2S (at pH 7.4 and 25°C); Fusobacterium nucleatum subsp. nucleatum [Mothersole 2019]
- 0.17 mM for H2S (pH 7.5, 37°C); Leishmania donovani [Singh 2016]
- 0.18 mM for Sulfide (mutant N77D, pH 7.0, 25°C); Arabidopsis thaliana [Bonner 2005]
- 0.2 mM for H2S (mutant S121M, pH 8.0, 30°C); Streptomyces lavendulae [Uda 2015]
- 0.201 mM for cysteine (pH 8.0, 26°C, cysteine synthase B); Spinacia oleracea [Warrilow 2000]
- 0.21 mM for Sulfide (mutant S75T, pH 7.0, 25°C); Arabidopsis thaliana [Bonner 2005]
- 0.22 mM for Sulfide (mutant T182S, pH 7.0, 25°C); Arabidopsis thaliana [Bonner 2005]
- 0.22 mM for Sulfide (mutant T185A, pH 7.0, 25°C); Arabidopsis thaliana [Bonner 2005]
- 0.22 mM for Sulfide (wild-type, pH 7.0, 25°C); Arabidopsis thaliana [Bonner 2005]
- 0.23 mM for Sulfide (mutant N77A, pH 7.0, 25°C); Arabidopsis thaliana [Bonner 2005]
- 0.24 mM for H2S (pH 7.8, 35° C); Pisum sativum [Hock Ng 1978]
- 0.25 mM for H2S (pH 7.5, 25°C); Penicillium chrysogenum [Ostergaard 1998]
- 0.25 mM for H2S (pH 7.5, 25°C, chloroplast enzyme); Spinacia oleracea [Droux 1992]
- 0.25 mM for L-cysteine (pH 7.5, 45°C); Geobacillus stearothermophilus [Omura 2003]
- 0.252 mM for hydrogen sulfide (pH 6.5, 50°C); Mimosa pudica [Harun-Ur-Rashid 2018]
- 0.27 mM for Sulfide (mutant Q147S, pH 7.0, 25°C); Arabidopsis thaliana [Bonner 2005]
- 0.3 mM for Sulfide (mutant H157Q, pH 7.0, 25°C); Arabidopsis thaliana [Bonner 2005]
- 0.3 mM for Sulfide (mutant T78S, pH 7.0, 25°C); Arabidopsis thaliana [Bonner 2005]
- 0.31 mM for O3-acetyl-L-serine (isoform B, pH 7.5, 25°C, Michaelis-Menten kinetics); Arabidopsis thaliana [Wirtz 2004]
- 0.32 mM for O3-acetyl-L-serine (isoform B, pH 7.5, 25°C, Hill equation, Hill coefficient 1.03); Arabidopsis thaliana [Wirtz 2004]
- 0.355 mM for O-acetyl-L-serine; Glycine max [Zhang 2008b]
- 0.36 mM for O3-acetyl-L-serine (pH 7.0, 50°C); Geobacillus stearothermophilus [Saavedra 2004]
- 0.36 mM for Sulfide (mutant T185S, pH 7.0, 25°C); Arabidopsis thaliana [Bonner 2005]
- 0.37 mM for H2S (pH 7.0, 25°C, recombinant free enzyme); Arabidopsis thaliana [Droux 1998]
- 0.373 mM for O-acetyl-L-serine (,isoenzyme 2); Xanthium pennsylvanicum [Maruyama 1998]
- 0.39 mM for Sulfide (mutant T182A, pH 7.0, 25°C); Arabidopsis thaliana [Bonner 2005]
- 0.4 mM for H2S (pH 7.4, 37°C, enzyme 1); Allochromatium vinosum [Hensel 1981]
- 0.4 mM for Sulfide (mutant H157N, pH 7.0, 25°C); Arabidopsis thaliana [Bonner 2005]
- 0.41 mM for O-acetyl-L-serine (at pH 7.4 and 25°C); Fusobacterium nucleatum subsp. nucleatum [Mothersole 2019]
- 0.43 mM for O3-acetyl-L-serine (isoform C, pH 7.5, 25°C, Michaelis-Menten kinetics); Arabidopsis thaliana [Wirtz 2004]
- 0.44 mM for Sulfide (mutant T78A, pH 7.0, 25°C); Arabidopsis thaliana [Bonner 2005]
- 0.46 mM for O-acetyl-L-serine; Arabidopsis thaliana [Bermudez 2010]
- 0.5 mM for H2S (40°C); Methanosarcina thermophila [Borup 2000b]
- 0.5 mM for H2S (pH 7.4, 30°C); Enterobacter sp. [Yanase 1982b]
- 0.5 mM for H2S (pH 7.5, 37°C); Oryza sativa Japonica Group [Shen 2019]
- 0.51 mM for H2S (pH 7.8, 35°C); Trifolium repens [Hock Ng 1978]
- 0.51 mM for O3-acetyl-L-serine (isoform C, pH 7.5, 25°C, Hill equation, Hill coefficient 0.86); Arabidopsis thaliana [Wirtz 2004]
- 0.53 mM for Sulfide; Glycine max [Zhang 2008b]
- 0.54 mM for Sulfide (mutant S269A, pH 7.0, 25°C); Arabidopsis thaliana [Bonner 2005]
- 0.547 mM for O-acetyl-L-serine (,isoenzyme 3); Xanthium pennsylvanicum [Maruyama 1998]
- 0.55 mM for H2S (pH 7.5, 25°C, recombinant complex-bound enzyme); Arabidopsis thaliana [Droux 1998]
- 0.55 mM for H2S (pH 8.0, 25°C, isoenzyme 1); Spinacia oleracea [Yamaguchi 1995]
- 0.57 mM for O3-acetyl-L-serine (mutant S269A, pH 7.0, 25°C); Arabidopsis thaliana [Bonner 2005]
- 0.59 mM for H2S (pH 6.8, 37°C); Triticum aestivum [Ascano 1977]
- 0.6 mM for 5-thio-2-nitrobenzoate (wild type, 100 mM HEPES, pH 7.0, 0.5 mM O3-acetyl-L-serine, 25°C); Salmonella enterica subsp. enterica serovar Typhimurium [Tai 2008a, Tai 2008b]
- 0.6 mM for 5-thio-2-nitrobenzoate (wild-type, pH 7.0); Salmonella enterica subsp. enterica serovar Typhimurium [Tai 2008a]
- 0.6 mM for H2S (isoenzyme 1 and 2); Rhodocyclus tenuis [Hensel 1983]
- 0.6 mM for O-acetyl-L-Ser (pH 7.4, 37°C); Lacticaseibacillus casei [Bogicevic 2012]
- 0.6 mM for O-acetyl-L-serine (mutant T68S, 37°C); Escherichia coli [Zocher 2007]
- 0.64 mM for O-acetyl-L-Ser (pH 7.5, 25°C, recombinant free enzyme); Arabidopsis thaliana [Droux 1998]
- 0.66 mM for H2S (pH 8.0, 25°, isoenzyme 1'); Spinacia oleracea [Yamaguchi 1998]
- 0.66 mM for O3-acetyl-L-serine (isoform A, pH 7.5, 25°C, Hill equation, Hill coefficient 1.05); Arabidopsis thaliana [Wirtz 2004]
- 0.68 mM for O3-acetyl-L-serine (mutant T78A, pH 7.0, 25°C); Arabidopsis thaliana [Bonner 2005]
- 0.69 mM for O3-acetyl-L-serine (isoform A, pH 7.5, 25°C, Michaelis-Menten kinetics); Arabidopsis thaliana [Wirtz 2004]
- 0.7 mM for dithiothreitol (pH 7.4, 37°C); Lacticaseibacillus casei [Bogicevic 2012]
- 0.7 mM for L-Cys (pH 7.4, 37°C); Lacticaseibacillus casei [Bogicevic 2012]
- 0.7 mM for L-Ser; Salmonella enterica subsp. enterica serovar Typhimurium, Escherichia coli [Kredich 1971]
- 0.7 mM for O-acetyl-L-Ser (pH 7.5, 37°C, isoenzyme 1 and 2); Synechococcus sp. [Diessner 1981]
- 0.7 mM for O-acetyl-L-Ser (pH 7.5, 37°C, isoenzyme B); Arabidopsis sp. [Burandt 2002]
- 0.7 mM for O-acetyl-L-serine (wild-type, 37°C); Escherichia coli [Zocher 2007]
- 0.749 mM for O3-acetyl-L-serine (wild-type, pH 7.0, 20°C); Salmonella enterica subsp. enterica serovar Typhimurium [Campanini 2003]
- 0.75 mM for H2S (pH 7.5, 50°C); Chlamydomonas reinhardtii [Leon 1953]
- 0.774 mM for O3-acetyl-L-serine (mutant W50Y, pH 7.0, 20°C); Salmonella enterica subsp. enterica serovar Typhimurium [Campanini 2003]
- 0.785 mM for chloroalanine (pH 8.0, 26°C, cysteine synthase B); Spinacia oleracea [Warrilow 2000]
- 0.8 mM for H2S (37°C, pH 7.8, cosubstrate: O-acetyl-L-Ser); Trichomonas vaginalis [Westrop 2006]
- 0.8 mM for H2S (pH 7.5, 37°C, isoenzyme 1 and 2); Synechococcus sp. [Diessner 1981]
- 0.8 mM for L-Cys (37°C, pH 7.8); Trichomonas vaginalis [Westrop 2006]
- 0.82 mM for O3-acetyl-L-serine (mutant T78S, pH 7.0, 25°C); Arabidopsis thaliana [Bonner 2005]
- 0.838 mM for O-acetyl-L-Ser (pH 7.0, 40°C); Leucaena leucocephala [Harun-Ur-Rashid 2020]
- 0.91 mM for O3-acetyl-L-serine (mutant H157Q, pH 7.0, 25°C); Arabidopsis thaliana [Bonner 2005]
- 0.93 mM for thiosulfate; Arabidopsis thaliana [Bermudez 2010]
- 0.94 mM for O3-acetyl-L-serine (mutant H157N, pH 7.0, 25°C); Arabidopsis thaliana [Bonner 2005]
- 0.96 mM for O3-acetyl-L-serine (mutant S269T, pH 7.0, 25°C); Arabidopsis thaliana [Bonner 2005]
- 0.998 mM for H2S (pH 7.5, enzyme form PCS-2); Solanum tuberosum [Maruyama 2001]
- 1 mM for O-acetyl-L-serine (mutant H52A, pH 6.5); Salmonella enterica subsp. enterica serovar Typhimurium [Tai 2008b]
- 1 mM for O-acetyl-L-serine (pH 7.4, 37°C, isoenzyme 1); Allochromatium vinosum [Hensel 1981]
- 1 mM for O-acetyl-L-serine (recombinant enzyme, pH 7.0, 25°C, with DTT); Microcystis aeruginosa [Lu 2014]
- 1 mM for O3-acetyl-L-serine (K120Q mutant with 15fold decrease compared to wild type, 100 mM MES, pH 6.5, 50 microM 5-thio-2-nitrobenzoate (TNB), 25°C); Salmonella enterica subsp. enterica serovar Typhimurium [Tai 2008b]
- 1.03 mM for O-acetylserine (pH 8.0, 26°C, cysteine synthase B); Spinacia oleracea [Warrilow 2000]
- 1.053 mM for chloroalanine (pH 8.0, 26°C, cysteine synthase A); Spinacia oleracea [Warrilow 2000]
- 1.1 mM for O-acetyl-L-serine (recombinant enzyme, pH 7.0, 25°C, with DTT); Microcystis aeruginosa [Lu 2014]
- 1.168 mM for O-acetyl-L-serine (wild-type, pH 8.2, 37°C); Bacillus anthracis [Devi 2017]
- 1.2 mM for O3-acetyl-L-serine (mutant S75T, pH 7.0, 25°C); Arabidopsis thaliana [Bonner 2005]
- 1.2 mM for O3-acetyl-L-serine (mutant T182A, pH 7.0, 25°C); Arabidopsis thaliana [Bonner 2005]

References:
[Maruyama 1998] Maruyama, A.; Ishizawa, K.; Takagi, T.; Esashi, Y. Cytosolic beta-cyanoalanine synthase activity attributed to cysteine synthases in cocklebur seeds. Purification and characterization of cytosolic cysteine synthases (1998), Plant Cell Physiol., 39, 671-680.
[Droux 1998] Droux, M.; Ruffet, M.L.; Douce, R.; Job, D. Interactions between serine acetyltransferase and O-acetylserine (thiol) lyase in higher plants. Structural and kinetic properties of the free and bound enzymes (1998), Eur. J. Biochem., 255, 235-245.
[Kredich 1971] Kredich, N.M.; Becker, M.A. Cysteine biosynthesis: serine transacetylase and O-acetylserine sulfhydrylase (1971), Methods Enzymol., 17 B, 459-470.
[Ascano 1977] Ascano, A.; Nicholas, D.J.D. Purification and properties of O-acetyl-L-serine sulphhydrolase from wheat leaves (1977), Phytochemistry, 16, 889-893.
[Hock Ng 1978] Hock Ng, B.; Anderson, J.W. Chloroplast cysteine synthases of Trifolium repens and Pisum sativum (1978), Biochemistry, 17, 879-885.
[Cook 1978] Cook, P.F.; Wedding, R.T. Cysteine synthetase from Salmonella typhimurium LT-2. Aggregation, kinetic behavior, and effect of modifiers (1978), J. Biol. Chem., 253, 7874-7879.
[Diessner 1981] Diessner, W.; Schmidt, A. Isoenzymes of cysteine synthase in the cyanobacterium Synechococcus 6301 (1981), Z. Pflanzenphysiol., 102, 57-68.
[Hensel 1981] Hensel, G.; Trueper, H.G. O-acetylserine sulfhydrylase and S-sulfocysteine synthase activities of Chromatium vinosum (1981), Arch. Microbiol., 130, 228-233.
[Yanase 1982a] Yanase, H.; Sakai, T.; Tonumura, K. Purification and crystallization of a beta-cyanoalanine-forming enzyme from Enterobacter sp. 10-1 (1982), Agric. Biol. Chem., 46, 355-361.
[Yanase 1982b] Yanase, H.; Sakai, T.; Tonomura, K. Some properties of a beta-cyanoalanine-forming enzyme of Enterobacter sp. 10-1 (1982), Agric. Biol. Chem., 46, 363-369.
[Hensel 1983] Hensel, G.; Trueper, H.G. O-Acetylserine sulfhydrylase and S-sulfocysteine synthase activities of Rhodospirillum tenue (1983), Arch. Microbiol., 134, 227-232.
[Rosichan 1983] Rosichan, J.L.; Blake, N.; Stallard, R.; Owais, W.M.; Kleinhofs, A.; Nilan, R.A. O-acetylserine (thiol)-lyase from barley converts sodium azide to a mutagenic metabolite (1983), Biochim. Biophys. Acta, 748, 367-373.
[Murakoshi 1985] Murakoshi, I.; Ikegami, F.; Kaneko, M. Purification and properties of cysteine synthase from Spinacia oleracea (1985), Phytochemistry, 24, 1907-1911.
[Ikegami 1988a] Ikegami, F.; Kaneko, M.; Kobori, M.; Murakoshi, I. Purification and characterization of cysteine synthase from Brassica juncea (1988), Phytochemistry, 27, 3379-3383.
[Ikegami 1988b] Ikegami, F.; Kaneko, M.; Kamiyama, H.; Murakoshi, I. Purification and characterization of cysteine synthases from Citrullus vulgaris (1988), Phytochemistry, 27, 697-701.
[Ikegami 1987] Ikegami, F.; Kaneko, M.; Lambein, F.; Kuo, Y.H.; Murakoshi, I. Difference between uracilylalanine synthases and cysteine synthases in Pisum sativum (1987), Phytochemistry, 26, 2699-2704.
[Leon 1953] Leon, J.; Romero, L.C.; Galvan, F.; Vega, J.M. Purification and physicochemical characterization of O-acetyl-L-serine sulfhydrylase from Chlamydomonas reinhardtii (1953), Plant Sci., 53, 93-99.
[Krauss 1987] Krauss, F.; Schmidt, A. Sulfur sources for growth of Chlorella fusca and their influence on key enzymes of sulfur metabolism (1987), J. Gen. Microbiol., 133, 1209-1319.
[Ostergaard 1998] Ostergaard, S.; Theilgaard, H.B.A.; Nielsen, J. Identification and purification of O-acetyl-L-serine sulphhydrylase in Penicillium chrysogenum (1998), Appl. Microbiol. Biotechnol., 50, 663-668.
[Yamaguchi 1995] Yamaguchi, T.; Masada, M. Comparative studies on cysteine synthase isozymes from spinach leaves (1995), Biochim. Biophys. Acta, 1251, 91-98.
[Leon 1991] Leon, J.; Vega, J.M. Separation and regulatory properties of O-acetyl-L-serine sulfhydrylase isoenzymes from Chlamydomonas reinhardtii (1991), Plant Physiol. Biochem., 29, 595-599.
[Leon 1992] Leon, J.; Vega, J.M. Effect of immobilization on the kinetic ans stability properties of o-acetyl-L-serine sulfhydrylase from Chlamydomonas reinhardtii (1992), Biocatalysis, 7, 29-35.
[Roemer 1992] Roemer, S.; d'Harlingue, A.; Camara, B.; Schantz, R.; Kuntz, M. Cysteine synthase from Capsicum annuum chromoplasts. Characterization and cDNA cloning of an up-regulated enzyme during fruit development (1992), J. Biol. Chem., 267, 17966-17970.
[Kuske 1994] Kuske, C.R.; Ticknor, L.O.; Guzman, E.; Gurley, L.R.; Valdez, J.G.; Thompson, M.E.; Jackson, P.J. Purification and characterization of O-acetylserine sulfhydrylase isoenzymes from Datura innoxia (1994), J. Biol. Chem., 269, 6223-6232.
[Rolland 1996] Rolland, N.; Ruffet, M.L.; Job, D.; Douce, R.; Droux, M. Spinach chloroplast 0-acetylserine (thiol)-lyase exhibits two catalytically non-equivalent pyridoxal-5 -phosphate-containing active sites (1996), Eur. J. Biochem., 236, 272-282.
[Yamaguchi 1998] Yamaguchi, T.; Zhu, X.; Masada, M. Purification and characterization of a novel cysteine synthase isozyme from spinach hydrated seeds (1998), Biosci. Biotechnol. Biochem., 62, 501-507.
[Droux 1992] Droux, M.; Martin, J.; Sajus, P.; Douce, R. Purification and characterization of O-acetylserine (thiol) lyase from spinach chloroplasts (1992), Arch. Biochem. Biophys., 295, 379-390.
[Warrilow 2000] Warrilow, A.G.S.; Hawkesford, M.J. Cysteine synthase (O-acetylserine (thiol) lyase) substrate specificities classify the mitochondrial isoform as a cyanoalanine synthase (2000), J. Exp. Bot., 51, 985-993.
[Tai 2001] Tai, C.H.; Burkhard, P.; Gani, D.; Jenn, T.; Johnson, C.; Cook, P.F. Characterization of the allosteric anion-binding site of O-acetylserine sulfhydrylase (2001), Biochemistry, 40, 7446-7452.
[Mino 2000] Mino, K.; Yamanoue, T.; Sakiyama, T.; Eisaki, N.; Matsuyama, A.; Nakanishi, K. Effects of bienzyme complex formation of cysteine synthetase from Escherichia coli on some properties and kinetics (2000), Biosci. Biotechnol. Biochem., 64, 1628-1640.
[Mizuno 2002] Mizuno, Y.; Miyashita, Y.; Yamagata, S.; Iwama, T.; Akamatsu, T. Cysteine synthase of an extremely thermophilic bacterium, Thermus thermophilus HB8 (2002), Biosci. Biotechnol. Biochem., 66, 549-557.
[Borup 2000b] Borup, B.; Ferry, J.G. O-Acetylserine sulfhydrylase from Methanosarcina thermophila (2000), J. Bacteriol., 182, 45-50.
[Burandt 2002] Burandt, P.; Schmidt, A.; Papenbrock, J. Three O-acetyl-L-serine(thiol)lyase isoenzymes from Arabidopsis catalyse cysteine synthesis and cysteine desulfuration at different pH values (2002), J. Plant Physiol., 159, 111-119.
[Maruyama 2001] Maruyama, A.; Saito, K.; Ishizawa, K. beta-Cyanoalanine synthase and cysteine synthase from potato: molecular cloning, biochemical characterization, and spatial and hormonal regulation (2001), Plant Mol. Biol., 46, 749-760.
[Omura 2003] Omura, H.; Kuroda, M.; Kobayashi, M.; Shimizu, S.; Yoshida, T.; Nagasawa, T. Purification, characterization and gene cloning of thermostable O-acetyl-L-serine sulfhydrylase forming b-cyano-L-alanine (2003), J. Biosci. Bioeng., 95, 470-475.
[Saavedra 2004] Saavedra, C.P.; Encinas, M.V.; Araya, M.A.; Perez, J.M.; Tantalean, J.C.; Fuentes, D.E.; Calderon, I.L.; Pichuantes, S.E.; Vasquez, C.C. Biochemical characterization of a thermostable cysteine synthase from Geobacillus stearothermophilus V (2004), Biochimie, 86, 481-485.
[Wada 2004] Wada, M.; Awano, N.; Yamazawa, H.; Takagi, H.; Nakamori, S. Purification and characterization of O-acetylserine sulfhydrylase of Corynebacterium glutamicum (2004), Biosci. Biotechnol. Biochem., 68, 1581-1583.
[Campanini 2003] Campanini, B.; Raboni, S.; Vaccari, S.; Zhang, L.; Cook, P.F.; Hazlett, T.L.; Mozzarelli, A.; Bettati, S. Surface-exposed tryptophan residues are essential for O-acetylserine sulfhydrylase structure, function, and stability (2003), J. Biol. Chem., 278, 37511-37519.
[Bonner 2005] Bonner, E.R.; Cahoon, R.E.; Knapke, S.M.; Jez, J.M. Molecular basis of cysteine biosynthesis in plants: Structural and functional analysis of O-acetylserine sulfhydrylase from Arabidopsis thaliana (2005), J. Biol. Chem., 280, 38803-38813.
[Wirtz 2004] Wirtz, M.; Droux, M.; Hell, R. O-acetylserine (thiol) lyase: an enigmatic enzyme of plant cysteine biosynthesis revisited in Arabidopsis thaliana (2004), J. Exp. Bot., 55, 1785-1798.
[Chattopadhyay 2007] Chattopadhyay, A.; Meier, M.; Ivaninskii, S.; Burkhard, P.; Speroni, F.; Campanini, B.; Bettati, S.; Mozzarelli, A.; Rabeh, W.M.; Li, L.; Cook, P.F. Structure, mechanism, and conformational dynamics of O-acetylserine sulfhydrylase from Salmonella typhimurium: comparison of A and B isozymes (2007), Biochemistry, 46, 8315-8330.
[Westrop 2006] Westrop, G.D.; Goodall, G.; Mottram, J.C.; Coombs, G.H. Cysteine biosynthesis in Trichomonas vaginalis involves cysteine synthase utilizing O-phosphoserine (2006), J. Biol. Chem., 281, 25062-25075.
[Zhao 2006] Zhao, C.; Kumada, Y.; Imanaka, H.; Imamura, K.; Nakanishi, K. Cloning, overexpression, purification, and characterization of O-acetylserine sulfhydrylase-B from Escherichia coli (2006), Protein Expr. Purif., 47, 607-613.
[Tai 2008a] Tai, C.H.; Rabeh, W.M.; Guan, R.; Schnackerz, K.D.; Cook, P.F. Role of histidine-152 in cofactor orientation in the PLP-dependent O-acetylserine sulfhydrylase reaction (2008), Arch. Biochem. Biophys., 472, 115-125.
[Tai 2008b] Tai, C.H.; Rabeh, W.M.; Guan, R.; Schnackerz, K.D.; Cook, P.F. Effect of mutation of lysine-120, located at the entry to the active site of O-acetylserine sulfhydrylase-A from Salmonella typhimurium (2008), Biochim. Biophys. Acta, 1784, 629-637.
[Zocher 2007] Zocher, G.; Wiesand, U.; Schulz, G.E. High resolution structure and catalysis of O-acetylserine sulfhydrylase isozyme B from Escherichia coli (2007), FEBS J., 274, 5382-5389.
[Salsi 2010b] Salsi, E.; Bayden, A.S.; Spyrakis, F.; Amadasi, A.; Campanini, B.; Bettati, S.; Dodatko, T.; Cozzini, P.; Kellogg, G.E.; Cook, P.F.; Roderick, S.L.; Mozzarelli, A. Design of O-acetylserine sulfhydrylase inhibitors by mimicking nature (2010), J. Med. Chem., 53, 345-356.
[Bermudez 2010] Bermudez, M.A.; Paez-Ochoa, M.A.; Gotor, C.; Romero, L.C. Arabidopsis S-sulfocysteine synthase activity is essential for chloroplast function and long-day light-dependent redox control (2010), Plant Cell, 22, 403-416.
[Zhang 2008b] Zhang, C.; Meng, Q.; Zhang, M.; Huang, F.; Gai, J.; Yu, D. Characterization of O-acetylserine(thiol)lyase-encoding genes reveals their distinct but cooperative expression in cysteine synthesis of soybean [Glycine max (L.) Merr.] (2008), Plant Mol. Biol. Rep., 26, 277-291.
[Fyfe 2012] Fyfe, P.K.; Westrop, G.D.; Ramos, T.; Mueller, S.; Coombs, G.H.; Hunter, W.N. Structure of Leishmania major cysteine synthase (2012), Acta Crystallogr. Sect. F, 68, 738-743.
[Uda 2013] Uda, N.; Matoba, Y.; Kumagai, T.; Oda, K.; Noda, M.; Sugiyama, M . Establishment of an in vitro D-cycloserine-synthesizing system by using O-ureido-L-serine synthase and D-cycloserine synthetase found in the biosynthetic pathway (2013), Antimicrob. Agents Chemother., 57, 2603-2612.
[Bogicevic 2012] Bogicevic, B.; Berthoud, H.; Portmann, R.; Meile, L.; Irmler, S. CysK from Lactobacillus casei encodes a protein with O-acetylserine sulfhydrylase and cysteine desulfurization activity (2012), Appl. Microbiol. Biotechnol., 94, 1209-1220.
[Jean Kumar 2013] Jean Kumar, V.U.; Poyraz, O.; Saxena, S.; Schnell, R.; Yogeeswari, P.; Schneider, G.; Sriram, D. Discovery of novel inhibitors targeting the Mycobacterium tuberculosis O-acetylserine sulfhydrylase (CysK1) using virtual high-throughput screening (2013), Bioorg. Med. Chem. Lett., 23, 1182-1186.
[Yafuso 2014] Yafuso, J.T.; Negi, V.S.; Bingham, J.P.; Borthakur, D. An O-acetylserine (thiol) lyase from Leucaena leucocephala is a cysteine synthase but not a mimosine synthase (2014), Appl. Biochem. Biotechnol., 173, 1157-1168.
[Lu 2014] Lu, M.; Xu, B.Y.; Zhou, K.; Cheng, W.; Jiang, Y.L.; Chen, Y.; Zhou, C.Z. Structural and biochemical analyses of Microcystis aeruginosa O-acetylserine sulfhydrylases reveal a negative feedback regulation of cysteine biosynthesis (2014), Biochim. Biophys. Acta, 1844, 308-315.
[Uda 2015] Uda, N.; Matoba, Y.; Oda, K.; Kumagai, T.; Sugiyama, M. The structural and mutational analyses of O-ureido-L-serine synthase necessary for D-cycloserine biosynthesis (2015), FEBS J., 282, 3929-3944.
[Benoni 2016] Benoni, R.; Pertinhez, T.A.; Spyrakis, F.; Davalli, S.; Pellegrino, S.; Paredi, G.; Pezzotti, A.; Bettati, S.; Campanini, B.; Mozzarelli, A. Structural insight into the interaction of O-acetylserine sulfhydrylase with competitive, peptidic inhibitors by saturation transfer difference-NMR (2016), FEBS Lett., 590, 943-953.
[Mori 2015] Mori, M.; Jeelani, G.; Masuda, Y.; Sakai, K.; Tsukui, K.; Waluyo, D.; Tarwadi, D.; Watanabe, Y.; Nonaka, K.; Matsumoto, A.; Omura, S.; Nozaki, T.; Shiomi, K. Identification of natural inhibitors of Entamoeba histolytica cysteine synthase from microbial secondary metabolites (2015), Front. Microbiol., 6, 962.
[Brunner 2017] Brunner, K.; Steiner, E.M.; Reshma, R.S.; Sriram, D.; Schnell, R.; Schneider, G. Profiling of in vitro activities of urea-based inhibitors against cysteine synthases from Mycobacterium tuberculosis (2017), Bioorg. Med. Chem. Lett., 27, 4582-4587 .
[Devi 2017] Devi, S.; Abdul Rehman, S.A.; Tarique, K.F.; Gourinath, S. Structural characterization and functional analysis of cystathionine beta-synthase an enzyme involved in the reverse transsulfuration pathway of Bacillus anthracis (2017), FEBS J., 284, 3862-3880 .
[Mothersole 2019] Mothersole, R.; Wolthers, K. Structural and kinetic insight into the biosynthesis of H2S and L-lanthionine from L-cysteine by a pyridoxal L-phosphate-dependent enzyme from Fusobacterium nucleatum (2019), Biochemistry, 58, 3592-3603 .
[Singh 2016] Singh, K.; Singh, K.P.; Equbal, A.; Suman, S.S.; Zaidi, A.; Garg, G.; Pandey, K.; Das, P.; Ali, V. Interaction between cysteine synthase and serine O-acetyltransferase proteins and their stage specific expression in Leishmania donovani (2016), Biochimie, 131, 29-44 .
[Mori 2018] Mori, M.; Tsuge, S.; Fukasawa, W.; Jeelani, G.; Nakada-Tsukui, K.; Nonaka, K.; Matsumoto, A.; Omura, S.; Nozaki, T.; Shiomi, K. Discovery of antiamebic compounds that inhibit cysteine synthase from the enteric parasitic protist Entamoeba histolytica by screening of microbial secondary metabolites (2018), Front. Cell. Infect. Microbiol., 8, 409 .
[Harun-Ur-Rashid 2018] Harun-Ur-Rashid, M.H.; Iwasaki, H.; Oogai, S.; Fukuta, M.; Parveen, S.; Hossain, M.A.; Anai, T.; Oku, H. Molecular characterization of cytosolic cysteine synthase in Mimosa pudica (2018), J. Plant Res., 131, 319-329 .
[Harun-Ur-Rashid 2020] Harun-Ur-Rashid, M.; Oogai, S.; Parveen, S.; Inafuku, M.; Iwasaki, H.; Fukuta, M.; Amzad Hossain, M.; Oku, H. Molecular cloning of putative chloroplastic cysteine synthase in Leucaena leucocephala (2020), J. Plant Res., 133, 95-108 .
[Shen 2019] Shen, J.; Su, Y.; Zhou, C.; Zhang, F.; Zhou, H.; Liu, X.; Wu, D.; Yin, X.; Xie, Y.; Yuan, X. A putative rice l-cysteine desulfhydrase encodes a true L-cysteine synthase that regulates plant cadmium tolerance (2019), Plant Growth Regul., 89, 217-226 .